Caption: Biosynthetic pathway of some important polyphenols in plants (adapted after [37])
Paper: Bioactive Compounds from Vegetal Organs of Taraxacum Species (Dandelion) with Biomedical Applications: A Review. Maria-Virginia Tanasa (Acretei), et al. Int J Mol Sci. 2025 Jan;26(2). PMC11764760, F4
Pathway figure: Bioactive Compounds from Vegetal Organs of Taraxacum Species (Dandelion) with Biomedical Applications: A Review
